Equation: O-acetyl-L-serine + L-homocysteine = L,L-cystathionine + acetate + H(+)
Left side:
- O-acetyl-L-serine [O-acetyl-L-serine zwitterion]: CHEBI:58340; formula C5H9NO4, charge 0; SMILES CC(=O)OC[C@H]([NH3+])C(=O)[O-]
- L-homocysteine [L-homocysteine zwitterion]: CHEBI:58199; formula C4H9NO2S, charge 0; SMILES [NH3+][C@@H](CCS)C(=O)[O-]
Right side:
- L,L-cystathionine [L-cystathionine dizwitterion]: CHEBI:58161; formula C7H14N2O4S, charge 0; SMILES [NH3+][C@@H](CCSC[C@H]([NH3+])C(=O)[O-])C(=O)[O-]
- acetate: CHEBI:30089; formula C2H3O2, charge -1; SMILES CC(=O)[O-]
- H(+) [hydron]: CHEBI:15378; formula H, charge 1; SMILES [H+]
Reaction SMILES (left to right): CC(=O)OC[C@H]([NH3+])C(=O)[O-].[NH3+][C@@H](CCS)C(=O)[O-]>>[NH3+][C@@H](CCSC[C@H]([NH3+])C(=O)[O-])C(=O)[O-].CC(=O)[O-].[H+]
Status: approved, chemically balanced.

Enzymes curated in Swiss-Prot (1 proteins, 1 organisms):
- Bacillus subtilis (strain 168): mccA (O05393; experimental; PMID:17056751)

Literature: PMID:17056751

Enzyme classification: EC 2.5.1.134, cystathionine beta-synthase (O-acetyl-L-serine)
Cross-references: MetaCyc RXN-17600; KEGG R10305
Rhea entry RHEA:32743.
